Pathway: glycine biosynthesis
Organism: Staphylococcus carnosus (strain TM300)

Class: Amino-acid biosynthesis

Sub-pathway: glycine from L-serine
Step 1 of 1: Serine hydroxymethyltransferase, gene glyA (Sca_1616), UniProt B9DMF3, EC 2.1.2.1
  (6R)-5,10-methylene-5,6,7,8-tetrahydrofolate + glycine + H2O = (6S)-5,6,7,8-tetrahydrofolate + L-serine [RHEA:15481]
  Cofactors: pyridoxal 5'-phosphate
  Location: Cytoplasm
  Evidence for the pathway: by sequence model
